MNXR99609: Ferredoxin---NADP+ reductase

Reaction: 2 a reduced ferredoxin [iron-sulfur] cluster + H(+) + NADP(+) = 2 an oxidized ferredoxin [iron-sulfur] cluster + NADPH
Mass and charge balanced.
Compounds:
- a reduced ferredoxin [iron-sulfur] cluster (MNXM169; metacycM:Reduced-ferredoxins), Fe2S2*8, charge 1, SMILES [*][*][Fe+2]1([*][*])[S-2][Fe+3]([*][*])([*][*])[S-2]1
- H(+) (MNXM1; mnx:PROTON), H, charge 1, SMILES [H+]
- NADP(+) (MNXM5; chebi:58349), C21H25N7O17P3, charge -3, SMILES NC(=O)C1=CC=C[N+]([C@@H]2O[C@H](COP(=O)([O-])OP(=O)([O-])OC[C@H]3O[C@@H](N4C=NC5=C4N=CN=C5N)[C@H](OP(=O)([O-])[O-])[C@@H]3O)[C@@H](O)[C@H]2O)=C1
- an oxidized ferredoxin [iron-sulfur] cluster (MNXM178; metacycM:Oxidized-ferredoxins), Fe2S2*8, charge 2, SMILES [*][*][Fe+3]1([*][*])[S-2][Fe+3]([*][*])([*][*])[S-2]1
- NADPH (MNXM738702; chebi:57783), C21H26N7O17P3, charge -4, SMILES NC(=O)C1=CN([C@@H]2O[C@H](COP(=O)([O-])OP(=O)([O-])OC[C@H]3O[C@@H](N4C=NC5=C4N=CN=C5N)[C@H](OP(=O)([O-])[O-])[C@@H]3O)[C@@H](O)[C@H]2O)C=CC1
EC numbers: 1.18.1.2 (ferredoxin--NADP(+) reductase)

The same reaction in each source database:
- BiGG FNOR (Ferredoxin---NADP+ reductase): Nicotinamide adenine dinucleotide phosphate - reduced + 2 Oxidized ferredoxin = H+ + Nicotinamide adenine dinucleotide phosphate + 2 Reduced ferredoxin
- BiGG FNOR2_h (Ferredoxin/NADPH oxidase): 2 Reduced ferredoxin + H+ + Nicotinamide adenine dinucleotide phosphate = 2 Oxidized ferredoxin + Nicotinamide adenine dinucleotide phosphate - reduced
- BiGG FNOR_1 (Ferredoxin:NADPH oxidoreductase): Nicotinamide adenine dinucleotide phosphate - reduced + 2 Oxidized ferredoxin = H+ + Nicotinamide adenine dinucleotide phosphate + 2 Reduced ferredoxin
- BiGG FRNDPR_m (Ferredoxin:NADP reductase): Nicotinamide adenine dinucleotide phosphate - reduced + 2 Oxidized ferredoxin = H+ + Nicotinamide adenine dinucleotide phosphate + 2 Reduced ferredoxin
- KEGG R01195 (ferredoxin:NADP+ oxidoreductase): 2 Reduced ferredoxin + NADP+ + H+ <=> 2 Oxidized ferredoxin + NADPH
- MetaCyc 1.18.1.2-RXN: 2 a reduced ferredoxin [iron-sulfur] cluster + H+ + NADP+ <=> 2 an oxidized ferredoxin [iron-sulfur] cluster + NADPH
- SABIO-RK 1432: H+ + NADP+ + 2 Reduced ferredoxin = NADPH + 2 Oxidized ferredoxin
- ModelSEED rxn14159 (Ferredoxin:NADP+ oxidoreductase; R01195): NADP + H+ + 2 Reducedferredoxin = NADPH + 2 Oxidizedferredoxin
